D-alanine biosynthesis in Oceanobacillus iheyensis (strain DSM 14371 / CIP 107618 / JCM 11309 / KCTC 3954 / HTE831)

Class: Amino-acid biosynthesis

Sub-pathway: D-alanine from L-alanine
Step 1 of 1: Alanine racemase 1, gene alr1 (OB3149), UniProt Q8ELR9, EC 5.1.1.1
  L-alanine = D-alanine [RHEA:20249]
  Cofactors: pyridoxal 5'-phosphate
  Function: Catalyzes the interconversion of L-alanine and D-alanine. May also act on other amino acids.
  Evidence for the pathway: by sequence model
Step 1 of 1: Alanine racemase 2, gene alr2 (OB3226), UniProt Q8ELK1, EC 5.1.1.1
  L-alanine = D-alanine [RHEA:20249]
  Cofactors: pyridoxal 5'-phosphate
  Evidence for the pathway: by sequence model
